Causal activity model. Organism: Homo sapiens.

1. receptor ligand activity, enabled by POMC [direct assay: PMID 8396929]
   input: MC5R [PMID 8396929]
   occurs in: extracellular region [PMID 8396929]
   part of: adenylate cyclase-activating G protein-coupled receptor signaling pathway (part of positive regulation of exocytosis) [GO_REF:0000024]
   directly positively regulates (+) step 2 (MC5R melanocyte-stimulating hormone receptor activity) [direct assay: PMID 8463333]

2. melanocyte-stimulating hormone receptor activity, enabled by MC5R [direct assay: PMID 37524700]
   input: GNAS [PMID 37524700]
   occurs in: plasma membrane [PMID 37524700]
   part of: adenylate cyclase-activating G protein-coupled receptor signaling pathway (part of positive regulation of exocytosis (part of temperature homeostasis)) [PMID 37524700]
   directly positively regulates (+) step 3 (GNAS G protein activity) [direct assay: PMID 8463333]

3. G protein activity, enabled by GNAS [direct assay: PMID 17110384]
   occurs in: cytoplasmic side of plasma membrane [PMID 12135370]
   part of: adenylate cyclase-activating G protein-coupled receptor signaling pathway [PMID 17110384]
   directly positively regulates (+) step 4 (ADCY6 adenylate cyclase activity) [direct assay: PMID 17110384]

4. adenylate cyclase activity, enabled by ADCY6 [direct assay: PMID 17916776, PMID 23842570]
   output: 3',5'-cyclic AMP [PMID 17916776, PMID 23842570]
   part of: adenylate cyclase-activating G protein-coupled receptor signaling pathway [PMID 17110384]

Gene products: ADCY6, GNAS, MC5R, POMC

Model: Signaling by beta-MSH mediated by MC5R receptor via G-alpha-s (activatory)_Exocrine gland function (Human)